EC 2.4.2.49: neamine phosphoribosyltransferase (BRENDA)
Reaction: neamine + 5-phospho-alpha-D-ribose 1-diphosphate = 5''-phosphoribostamycin + diphosphate
Class: Transferases > Glycosyltransferases > Pentosyltransferases
Synonyms: btrL, neoM
BRENDA pathways: kanamycin biosynthesis
KEGG pathways: Biosynthesis of secondary metabolites
MetaCyc pathways: ribostamycin biosynthesis

Kudo, F.; Fujii, T.; Kinoshita, S.; Eguchi, T. Unique O-ribosylation in the biosynthesis of butirosin (2007), Bioorg. Med. Chem., 15, 4360-4368.
Organisms: Niallia circulans, Niallia circulans SANK72073
Protein: gene btrL [Niallia circulans, Niallia circulans SANK72073]
Natural substrates and products: neamine + 5-phospho-alpha-D-ribose 1-diphosphate -> 5''-phosphoribostamycin + diphosphate [Niallia circulans]
Substrates and products: Btr enzymes substrate specificities, mass spectrometric analysis, overview [Niallia circulans, Niallia circulans SANK72073]
Metals and ions: Co2+ (activates) [Niallia circulans]; Mg2+ (activates) [Niallia circulans]; BtrL requires essentially a divalent metal ion, optimally Mg2+, Ni2+, or Co2+ [Niallia circulans]; Ni2+ (activates) [Niallia circulans]
Inhibitors (-): Cu2+ (high inhibition at 1 mM) [Niallia circulans]; EDTA (complete inhibition at 1 mM) [Niallia circulans]; Mn2+ [Niallia circulans]; Zn2+ (high inhibition at 1 mM) [Niallia circulans]
Function: metabolism (BtrA, BtrL, BtrP, and BtrV proteins encoded in the butirosin biosynthetic gene cluster (btr) from Bacillus circulans SANK72073 are responsible for the O-ribosylation process leading to the formation of ribostamycin, a key intermediate in this, and related antibiotic biosynthetic pathways. Both BtrL and BtrP are responsible for the ribosylation of neamine, using 5-phosphoribosyl 1-diphosphate as the ribosyl donor via two discrete steps: with BtrL first catalyzes the phosphoribosylaion of neamine to form 5''-phosphoribostamycin, followed by a BtrP catalyzing the dephosphorylation to generate ribostamycin) [Niallia circulans]; PRPP binding motif in BtrL [Niallia circulans]
pH optimum: 7.5 [Niallia circulans]
Temperature optimum: 27-32 °C [Niallia circulans]
Stability: the recombinant BtrL protein is largely unstable and loses activity within hours, addition of 10% glycerol in assay mixtures [Niallia circulans]
Cloning: gene btrL, soluble BtrL is only obtained by co-expression with the GroESL chaperones8 at low temperature in Escherichia coli BL21(DE3) [Niallia circulans]
Names used: btrL [Niallia circulans]; neoM [Niallia circulans]